Functional roles, each with the reactions it catalyses.

Kynurenine formamidase, bacterial (EC 3.5.1.9)
  rxn01437: H2O + N-Formylkynurenine => Formate + H+ + L-Kynurenine
Muconate cycloisomerase (EC 5.5.1.1)
  rxn02782: Muconolactone <=> H+ + cis,cis-Muconate
Muconolactone isomerase (EC 5.3.3.4)
  rxn02971: Muconolactone => H+ + 3-oxoadipate-enol-lactone
Benzoate 1,2-dioxygenase alpha subunit (EC 1.14.12.10)
  rxn03897: NADH + O2 + H+ + Benzoate => NAD + cis-1,2-dihydroxybenzoate
  rxn03898: NADPH + O2 + H+ + Benzoate => NADP + cis-1,2-dihydroxybenzoate
Benzoate 1,2-dioxygenase beta subunit (EC 1.14.12.10)
  rxn03897: NADH + O2 + H+ + Benzoate => NAD + cis-1,2-dihydroxybenzoate
  rxn03898: NADPH + O2 + H+ + Benzoate => NADP + cis-1,2-dihydroxybenzoate
1,2-dihydroxycyclohexa-3,5-diene-1-carboxylate dehydrogenase (EC 1.3.1.25)
  rxn00584: NAD + cis-1,2-dihydroxybenzoate => NADH + CO2 + Catechol
Catechol 1,2-dioxygenase (EC 1.13.11.1)
  rxn00588: O2 + Catechol => 2 H+ + cis,cis-Muconate

These steps belong to the SEED subsystem Benzoate degradation.
Class: Metabolism of Aromatic Compounds > Peripheral pathways for catabolism of aromatic compounds